# Peroxisome proliferator-activated receptor delta (PPARD, UniProt Q03181)

Organism: Homo sapiens

## Reactions it takes part in
??? => Peroxisome proliferator-activated receptor delta
Peroxisome proliferator-activated receptor delta => Peroxisome proliferator-activated receptor response element (PPRE)

## Function
Ligand-activated transcription factor. Receptor that binds peroxisome proliferators such as hypolipidemic drugs and fatty acids. Has a preference for poly-unsaturated fatty acids, such as gamma-linoleic acid and eicosapentanoic acid. Once activated by a ligand, the receptor binds to promoter elements of target genes. Regulates the peroxisomal beta-oxidation pathway of fatty acids. Functions as transcription activator for the acyl-CoA oxidase gene. Decreases expression of NPC1L1 once activated by a ligand